Organism: Homo sapiens

Regulation collected from pathway and interaction resources:
TP63 (Tumor protein 63) regulates transcription of [this gene product] [TransmiR; PMID 22356768]

Target: hsa-miR-374a-3p
Identifier: MIMAT0004688